Kinetic measurements of one enzymatic reaction
Homo sapiens: aldehyde dehydrogenase (NAD+) (EC 1.2.1.3), ALDH9A1 (P49189). Source: Kinetic and structural analysis of human ALDH9A1 (PMID 30914451).
  forward direction; rate law Allosteric feedback inhibition; recombinant; 30 °C; concentration(N,N,N-Trimethyl-3-aminopropionaldehyde) 0 to 0.001 M, Vmax 9.9e-06 ± 1e-07 mol s^-1 g^-1, concentration(NAD+) 0.001 M, Ki(N,N,N-Trimethyl-3-aminopropionaldehyde) 0.00047 ± 4.5e-05 M, Km(N,N,N-Trimethyl-3-aminopropionaldehyde) 5.3e-05 ± 6e-06 M

Reaction: NAD+ + H2O + N,N,N-Trimethyl-3-aminopropionaldehyde <-> NADH + Beta-alanine betaine (SABIO-RK)